Kinetic measurements of one enzymatic reaction
Enterococcus faecium: D-alanine---D-alanine ligase (EC 6.3.2.4), vanA (P25051). Source: Molecular basis for vancomycin resistance in Enterococcus faecium BM4147: biosynthesis of a depsipeptide peptidoglycan precursor by vancomycin resistance proteins VanH and VanA (PMID 1931965).
  - forward direction; recombinant; pH 8.6, 25 °C; concentration(ATP) 0.006 M, Km(2-Hydroxybutyrate) 0.0006 M, Km(D-Alanine) 0.0041 M, concentration(unknown compound) 0.128 mg/ml, concentration(D-Alanine) 0.0002 M, concentration(2-Hydroxybutyrate) 0.0001 to 0.08 M
  - forward direction; recombinant; pH 8.6; kcat 1.8 s^-1, concentration(2-Hydroxybutyrate) 0.05 M, concentration(D-Alanine) 0.01 M

Reaction: ATP + D-Alanine + 2-Hydroxybutyrate <-> ADP + Phosphate + D-Alanyl-D-2-hydroxybutanoate (SABIO-RK)